EC 3.4.24.B9: ADAM9 endopeptidase (BRENDA) (part 2 of 2)
Reaction: proteolytic degradation of proteins

Kropatsch, R.; Petrasch-Parwez, E.; Seelow, D.; Schlichting, A.; Gerding, W.M.; Akkad, D.A.; Epplen, J.T.; Dekomien, G. Generalized progressive retinal atrophy in the Irish Glen of Imaal Terrier is associated with a deletion in the ADAM9 gene (2010), Mol. Cell. Probes, 24, 357-263.
Organisms: Canis lupus familiaris
Protein: adam9 (E7AIM5) (Irish Glen of Imaal terrier)
Source tissue: eye
Variants: ADAM9 genomic sequence and mutation analysis determining single-nucleotide polymorphisms, ADAM9 is associated with the gPRA candidate locus for generalized progressive retinal atrophy, a group of inherited retinal diseases which are associated with gradual vision loss in various dog breeds, determined by genome-wide homozygosity mapping using SNP arrays and fine mapping of candidate regions. Mapping the gPRA locus and identification of an ADAM9 partial deletion, overview
Cloning: gene ADAM9, DNA and amino acid sequence determination and analysis, located on chromosome 16, associated with the gPRA candidate locus for generalized progressive retinal atrophy, a group of inherited retinal diseases which are associated with gradual vision loss in various dog breeds, determined by genome-wide homozygosity mapping using SNP arrays and fine mapping of candidate regions. Quantitative real-time RT-PCR expression ADAM9 analysis
Names used: ADAM metallopeptidase domain 9; ADAM9

Cong, L.; Jia, J. Promoter polymorphisms which regulate ADAM9 transcription are protective against sporadic Alzheimers disease (2009), Neurobiol. Aging, 32, 54-62.
Organisms: Homo sapiens
Protein: female and male sporadic Alzheimer's disease patients
Function: promoter polymorphisms, which regulate ADAM9 transcription, are protective against sporadic Alzheimer's disease
Variants: screening of the ADAM9 gene promoter region identifies four polymorphisms: -542C/T (rs10105311), -600A/C (rs7840270), -963A/G (rs6991968) and -1314T/C (rs7006414), genotyping and phenotyping, overview. Both -963G/-1314C and -963A/-1314C have 1.5-1.8fold and 1.4-1.7fold higher transcriptional activity, respectively, than -963A/-1314T
Cloning: ADAM9 gene, DNA and amino acid sequence determination and analysis, screening and analysis of the promoter region, expression of mutants iin SH-SY5Y and HeLa cells
Names used: ADAM9

Mongaret, C.; Alexandre, J.; Thomas-Schoemann, A.; Bermudez, E.; Chereau, C.; Nicco, C.; Goldwasser, F.; Weill, B.; Batteux, F.; Lemare, F. Tumor invasion induced by oxidative stress is dependent on membrane ADAM 9 protein and its secreted form (2011), Int. J. Cancer, 129, 791-798.
Organisms: Homo sapiens
Substrates and products: Mca-Pro-Leu-Ala-Gln-Ala-Val-Dpa-Arg-Ser-Ser-Ser-Arg-NH2 + H2O -> ?
Function: physiological function (the enzyme is implicated in auto and paracrine regulation of invasiveness in A-549 cells)
Expression: up-regulated (3 h exposure to 1 mM H2O2 induces ADAM9 expression and ADAM-specific metalloprotease activity in A549 cells)
Localisation: membrane
Source tissue: A-549 cell
Subunits: x * 68000, secreted form of ADAM9, SDS-PAGE; x * 80000, mature form of ADAM9, SDS-PAGE
Molecular weight: 68000 Da (x * 68000, secreted form of ADAM9, SDS-PAGE); 80000 Da (x * 80000, mature form of ADAM9, SDS-PAGE)
Names used: ADAM9

Zigrino, P.; Nischt, R.; Mauch, C. The disintegrin-like and cysteine-rich domains of ADAM-9 mediate interactions between melanoma cells and fibroblasts (2011), J. Biol. Chem., 286, 6801-6807.
Organisms: Homo sapiens
Function: malfunction (silencing of ADAM-9 in melanoma cells significantly reduces cell adhesion to fibroblasts. Ablation of ADAM-9 in fibroblasts almost completely abolishes these cellular interactions and melanoma cell invasion in vitro); physiological function (fibroblasts adhere to the adhesive domains of ADAM-9 in the presence of Mn2+ ions. ADAM-9 expression plays an important role in mediating cell-cell contacts between fibroblasts and melanoma cells. These interactions contribute to proteolytic activities required during invasion of melanoma cells)
Localisation: membrane
Source tissue: melanoma cell (ADAM-9 is expressed in human melanoma at the tumor-stroma border where direct or indirect interactions between tumor cells and fibroblasts occur)
Names used: ADAM-9

Abety, A.N.; Fox, J.W.; Schoenefuss, A.; Zamek, J.; Landsberg, J.; Krieg, T.; Blobel, C.; Mauch, C.; Zigrino, P. Stromal fibroblast-specific expression of ADAM-9 modulates proliferation and apoptosis in melanoma cells in vitro and in vivo (2012), J. Invest. Dermatol., 132, 2451-2458.
Organisms: Mus musculus
Protein: Adam9 (Q61072)
Function: physiological function (coculture of melanoma cells in the presence of ADAM-9-/- fibroblasts leads to increased melanoma cell proliferation and reduced apoptosis as compared with control cocultures. TIMP-1 and sTNFRI are the two relevant factors expressed in increased amounts in culture supernatants from ADAM-9-/- fibroblasts. TIMP-1 is associated with induced melanoma cell proliferation, whereas soluble TNFR1 mediates the reduced cellular apoptosis in vitro. In vivo, injection of murine melanoma cells into the flank of ADAM-9-/- animals results in the development of significantly larger tumors than in wild-type animals as a result of increased proliferation and decreased apoptosis of melanoma cells)
Application: medicine (injection of murine melanoma cells into the flank of ADAM-9-/- animals resultsin the development of significantly larger tumors than in wild-type animals as a result of increased proliferation and decreased apoptosis of melanoma cells)

Wang, X.; Polverino, F.; Rojas-Quintero, J.; Zhang, D.; Sánchez, J.; Yambayev, I.; Lindqvist, E.; Virtala, R.; Djukanovic, R.; Davies, D.; Wilson, S.; ODonnell, R.; Cunoosamy, D.; Hazon, P.; Higham, A.; Singh, D.; Olsson, H.; Owen, C. A disintegrin and metalloproteinase domain-9 A novel proteinase culprit with multifarious contributions to chronic obstructive pulmonary disease (2018), Am. J. Respir. Crit. Care Med., 198, 1500-1518 .
Organisms: Homo sapiens, Mus musculus
Protein: ADAM9 (Q13443) [Homo sapiens]
Function: physiological function (Adam9-/- mice are protected from emphysema development, small-airway fibrosis, and airway mucus metaplasia. Cigarette smoke-exposed Adam9-/- mice have reduced lung macrophage counts, alveolar septal cell apoptosis, lung elastin degradation, and shedding of vascular endothelial growth factor receptor-2 and epidermal growth factor receptor in BAL fluid samples) [Mus musculus]
Source tissue: blood [Homo sapiens]; lung [Mus musculus, Homo sapiens]
Application: medicine (ADAM9 staining is increased in lung epithelial cells and macrophages in smokers and even more so in patients with chronic obstructive pulmonary disease COPD. ADAM9 staining correlates directly with pack-year smoking history and inversely with airflow obstruction and/or FEV1 percent predicted. Bronchial epithelial cell ADAM9 mRNA levels are higher in patients with COPD than control subjects and correlate directly with pack-year smoking history) [Homo sapiens]

English, W.; Siviter, R.; Hansen, M.; Murphy, G. ADAM9 is present at endothelial cell - cell junctions and regulates monocyte - endothelial transmigration (2017), Biochem. Biophys. Res. Commun., 493, 1057-1062 .
Organisms: Mus musculus
Protein: Adam9 (Q61072)
Localisation: cell-cell junction (ADAM9 localises to cell-cell junctions and colocalises with cell-cell junction proteins in endothelial cells. Expression is required in two adjacent cells for localisation to cell-cell junctions. ADAM9 can self-associate through ectodomain interactions. The soluble ADAM9 ectodomain cannot increase endothelial monolayer permeability or inhibit monocyte-endothelial adhesion, but can inhibit monocyte-endothelial transmigration)

Maretzky, T.; Swendeman, S.; Mogollon, E.; Weskamp, G.; Sahin, U.; Reiss, K.; Blobel, C. Characterization of the catalytic properties of the membrane-anchored metalloproteinase ADAM9 in cell-based assays (2017), Biochem. J., 474, 1469-1479 .
Organisms: Mus musculus
Protein: Adam9 (Q61072)
Substrates and products: ephrin receptor B4 + H2O -> ?
Activators (+): ADAM9 does not respond to stimulation with phorbol esters, calcium ionophore or phosphatase inhibitors
Inhibitors (-): batimastat; GM6001 (hydroxamate inhibitor); GW280264X; marimastat; not inhibitory: up to 20 nM of TIMP-1 or -2; TAPI-2 (hydroxamate inhibitor); TIMP-3 (i.e. tissue inhibitor of metalloproteinases-3, inhibition at 10 nM)
IC50: 0.00005 mM for batimastat (pH not specified in the publication, temperature not specified in the publication); 0.00013 mM for marimastat (pH not specified in the publication, temperature not specified in the publication); 0.00048 mM for GW280264X (pH not specified in the publication, temperature not specified in the publication); 0.00072 mM for GM6001 (pH not specified in the publication, temperature not specified in the publication); 0.0135 mM for TAPI-2 (pH not specified in the publication, temperature not specified in the publication)
Localisation: membrane
Source tissue: embryonic fibroblast cell line
Cloning: expression in COS-7 cell

Baggen, J.; Jan Thibaut, H.; Hurdiss, D.; Wahedi, M.; Van Vliet, A.; Van Kuppeveld, F. Identification of the cell-surface protease adam9 as an entry factor for encephalomyocarditis virus (2019), mBio, 10, e1780 .
Organisms: Homo sapiens
Protein: ADAM9 (Q13443)
Function: physiological function (cells lacking ADAM9 show a significant reduction in infection efficiency by encephalomyocarditis virus EMCV. Pharmacological inhibition of the metalloproteinase activity of ADAM9 does not affect virus infection. Reconstitution of inactive ADAM9 in knockout cells restores susceptibility to EMCV. ADAM9 facilitates attachment of EMCV to the cell surface)
Localisation: cell surface
Source tissue: HAP-1 cell
Application: medicine (cells lacking ADAM9 show a significant reduction in infection efficiency by encephalomyocarditis virus EMCV. Pharmacological inhibition of the metalloproteinase activity of ADAM9 does not affect virus infection. Reconstitution of inactive ADAM9 in knockout cells restores susceptibility to EMCV. ADAM9 facilitates attachment of EMCV to the cell surface)